Relations of Homo sapiens TTC4 in Comparative Toxicogenomics Database, through Pathway Commons
Gene-to-gene relations here were derived automatically, often by joining two papers through a shared chemical. They need not mean that one gene acts on the other.

TTC4 has its state changed by OGA.
TTC4 is affected by 2-methylcholine [PMID 21179406]; CGP 52608 [PMID 28238834]; N(alpha)-methyl-L-tryptophan [PMID 31054353]; S-(1,2-dichlorovinyl)-L-cysteine [PMID 35811015]; benzo[a]pyrene [PMID 27901495]; benzo[a]pyrene diol epoxide I [PMID 19150397]; benzo[e]pyrene [PMID 30157460]; cadmium dichloride [PMID 21457566]; caffeine [PMID 35688186]; cyclosporin A [PMID 20106945]; enzyme inhibitor [PMID 23301498]; lipopolysaccharide [PMID 35811015]; methapyrilene [PMID 30157460]; ozone [PMID 35430440]; paracetamol [PMID 17562736, 21420995]; valproic acid [PMID 29154799].
TTC4 is in a complex with RORA.